Curated chemical-gene interactions, Comparative Toxicogenomics Database
Organism: Mus musculus

Effects on cell and tissue processes:
- the compound analog results in increased positive regulation of cell death, in Hepatocytes, Cell Line, Tumor (PMID 9282833)
- the compound analog results in increased positive regulation of cell death, in Neural Stem Cells, Cell Line, Tumor (PMID 9282833)

Compound: dehydrorotenone (MeSH C541867)
